Organism: Homo sapiens
Source: miRTarBase
Content: experimentally tested microRNA to target interactions; genes are those of the organism named

Weak evidence from HITS-CLIP, PMID 19536157 (1):
SIGLEC10

Weak evidence from HITS-CLIP, PMID 23824327 (1):
- RABL3 (RAB, member of RAS oncogene family like 3)

Weak evidence from PAR-CLIP, PMID 22100165 (1):
- ZNF562 (zinc finger protein 562)

Weak evidence from PAR-CLIP, PMID 23592263 (1):
UHMK1

Weak evidence from PAR-CLIP, PMID 27292025 (1):
NFIX

microRNA: hsa-miR-4788
